PDCD7 (programmed cell death 7)
Signalling relations curated in SPIKE. Organism: Homo sapiens.

- Interacts with: FEZ1 (IP) [PMID 16169070]; PRPF40A (IP) [PMID 15231748, 16713569]; HAP1 (IP) [PMID 16169070, 16713569]; SMNDC1 (Y2H) [PMID 17145710, 17353931]